Relations of Homo sapiens MTHFD2L in HumanCyc, through Pathway Commons
The pairs below are inferred automatically from reactions and complexes. Any citations are for those, not for the pair itself.

MTHFD2L catalyses a step that follows the step catalysed by DMGDH [PMID 6180732, 21163947]; SHMT1 [PMID 2786332, 8505317, 8611185, 9038835, 21163947]; SHMT2 [PMID 8999870, 21163947].
MTHFD2L catalyses a step that precedes the step catalysed by MTHFD1 [PMID 1881876, 2786332, 21163947].